MNXR133782: thyroxine 5-deiodinase

Reaction: 3,3',5'-triiodothyronine (MNXM1102092) + iodide (MNXM1371248) + Acceptor (MNXM8975) = Reduced acceptor (MNXM1102420) + L-thyroxine (MNXM726865)
Not balanced or not checked.
Compounds:
- 3,3',5'-triiodothyronine (MNXM1102092; chebi:28774), C15H12I3NO4, charge 0, SMILES NC(CC1=CC(I)=C(OC2=CC(I)=C(O)C(I)=C2)C=C1)C(=O)O
- iodide (MNXM1371248; chebi:16382), I, charge -1, SMILES [I-]
- Acceptor (MNXM8975; keggC:C00028)
- Reduced acceptor (MNXM1102420; sabiorkM:3063)
- L-thyroxine (MNXM726865; chebi:58448), C15H11I4NO4, charge 0, SMILES [NH3+][C@@H](CC1=CC(I)=C(OC2=CC(I)=C(O)C(I)=C2)C(I)=C1)C(=O)[O-]
EC numbers: 1.21.99.3 (thyroxine 5-deiodinase)

The same reaction in each source database:
- SABIO-RK 9212: H+ + I- + Acceptor + 3,3',5'-Triiodothyronine = L-Thyroxine + Reduced acceptor
